Organism: Coccidioides posadasii C735 delta SOWgp
EC: 3.4.11.9
Specific function: Catalyzes the removal of a penultimate prolyl residue from the N-termini of peptides.
Domains: Peptidase_M24 (PF00557), Creatinase_N (PF01321), Peptidase_M24_C (PF16188)

Associated metabolites:
Prolyl; Tripeptide

Gene Ontology:
Molecular function: metal ion binding; metalloaminopeptidase activity

References:
PMID 19717792

Protein: Probable Xaa-Pro aminopeptidase P (gene AMPP, UniProt C5P7J2, HMDBP14086); also called AMPP, Aminopeptidase P, Aminoacylproline aminopeptidase, Prolidase